Organism: Mus musculus
Assembly: Heterotrimer.

Components:
Lama4 (Laminin subunit alpha-4, UniProt P97927), 1 copy
Lamb2 (Laminin subunit beta-2, UniProt Q61292), 1 copy
Lamc3 (Laminin subunit gamma-3, UniProt Q9R0B6), 1 copy

Evidence: biological system reconstruction evidence based on inference from background scientific knowledge used in manual assertion (ECO:0005547)
References: PMID 17453709

Complex: Laminin-423 complex
Complex Portal accession: CPX-3019
Also called: LM-423; Laminin-14 complex

Major component of basment membranes which binds to cells via a high affinity, cell-surface receptor. Role in the attachment, migration and organization of cells into tissues during embryonic development by interacting with other extracellular matrix components.

Properties: Complex glycoprotein, consisting of three different polypeptide chains (alpha, beta, gamma), which are bound to each other by disulfide bonds into a cross-shaped molecule comprising one long and three short arms with globules at each end.

Gene Ontology: regulation of cell adhesion (GO:0030155); extracellular matrix structural constituent (GO:0005201); regulation of cell migration (GO:0030334); regulation of embryonic development (GO:0045995); laminin-13 complex (GO:1990338)